Relations of Homo sapiens SYNPO2 in Comparative Toxicogenomics Database, through Pathway Commons
Gene-to-gene relations here were derived automatically, often by joining two papers through a shared chemical. They need not mean that one gene acts on the other.

SYNPO2 is affected by 17beta-estradiol [PMID 19167446, 20660070, 32622090]; 2-methylcholine [PMID 21179406]; Bisphenol B [PMID 34186270]; CGP 52608 [PMID 28238834]; Dasatinib [PMID 20579391]; FR900359 [PMID 37730182]; Glyphosate [PMID 35377194, 35440735]; O-methyleugenol [PMID 32234424]; aflatoxin B1 [PMID 27153756]; all-trans-retinoic acid [PMID 23724009, 33167477]; benzo[a]pyrene [PMID 27901495]; bisphenol A [PMID 27685785, 30816183, 32145629, 32528016, 34186270, 34947998]; bisphenol F [PMID 31601247, 34186270]; dexamethasone [PMID 25047013]; doxorubicin [PMID 29803840]; fulvestrant [PMID 31601247]; nickel atom [PMID 24768652, 25583101]; progesterone [PMID 20660070]; silicon dioxide [PMID 23806026]; sodium arsenite [PMID 29301061, 34032870]; sunitinib [PMID 31533062]; trichostatin A [PMID 24935251]; triclosan [PMID 30510588]; valproic acid [PMID 21427059, 23179753, 24383497, 24935251, 28001369].
SYNPO2 is in a complex with RORA.